Oliveira2022 - GSM Model of the Xylella fastidiosa’s_iMS508 (BioModels MODEL2205020002): Nitrogen metabolism
Organism: Xylella fastidiosa
6 reactions and 5 genes.

reaction | equation | compartment | EC | gene rule | PMID
HCO3-+H+<=>CO2+H2O | HCO3- + H+ ⇌ CO2 + H2O | cytoplasmic | 4.2.1.1 | B9J09_RS10115 | -
2L-Glutamate+NADP+<=>L-Glutamine+2-Oxoglutarate+NADPH+H+ | NADP+ + 2 L-Glutamate ⇌ NADPH + L-Glutamine + H+ + 2-Oxoglutarate | cytoplasmic | 1.4.1.13 | B9J09_RS11565 and B9J09_RS11570 | -
L-Glutamate+NADP++H2O<=>2-Oxoglutarate+Ammonia+NADPH+H+ | NADP+ + L-Glutamate + H2O ⇌ NADPH + Ammonia + H+ + 2-Oxoglutarate | cytoplasmic | 1.4.1.4, 1.4.1.3, 1.4.1.13 | B9J09_RS11565 and B9J09_RS11570 | -
L-Glutamate+NAD++H2O<=>2-Oxoglutarate+Ammonia+NADH+H+ | NAD+ + H2O + L-Glutamate ⇌ Ammonia + NADH + H+ + 2-Oxoglutarate | cytoplasmic | 1.4.1.2, 1.4.1.3 | B9J09_RS04430 | -
ATP+L-Glutamate+Ammonia=>ADP+Orthophosphate+L-Glutamine | Ammonia + ATP + L-Glutamate → L-Glutamine + ADP + Orthophosphate | cytoplasmic | 6.3.1.2 | B9J09_RS05975 | -
Carbamate<=>Ammonia+CO2 | Carbamate ⇌ Ammonia + CO2 | cytoplasmic | 4.2.1.104, 3.5.1.110 | - | -

Genes: B9J09_RS10115, B9J09_RS11565, B9J09_RS11570, B9J09_RS05975, B9J09_RS04430